CWI Pathway: A Versatile Toolbox to Arrest Cell-Cycle Progression
The CWI Pathway: A Versatile Toolbox to Arrest Cell-Cycle Progression. Inma Quilis, et al. J Fungi (Basel). 2021 Dec;7(12):1041. PMC8704918, F1

Cell-cycle regulation by the CWI pathway in response to perturbations in the cell surface. This scheme represents the mechanism by which the CWI pathway impinges on cell-cycle regulators to respond to stresses in the cell surface. The CWI pathway has a negative role in the Start transcriptional program, through inducing the expression of the transcriptional repressor Whi7 and promoting the nuclear export of the transcription factor Swi6. It also negatively regulates the initiation of DNA replication, by stabilizing the CKI Sic1 and inhibiting the DNA replication factor Cdc6. The CWI pathway plays a negative role in the G2 transcriptional program, inhibiting the Hcm1 and Ndd1 transcription factors, which results in the impaired expression of mitotic cyclins, among many other mitotic genes. Finally, it affects other aspects of mitotic entry and progression, acting by regulating Swe1, and probably Mih1, to control the inhibition of CDK Cdc28 through Tyr-19 phosphorylation, and by the activation of phosphatase PP2ACdc55, which positively and negatively affects Swe1 and Mih1 and inhibits mitotic progression. Although some molecular details and the specific relevance to cell-cycle regulation of some of these mechanisms are yet to be fully characterized, a scenario has emerged in which the CWI pathway is an important player mediating the arrest of the cell cycle in response to cell-wall/plasma membrane stresses.

Candidate Homo sapiens genes, from OCR of the figure and alias matching: CDC6
